SLI1 (SGD:S000003444)
GO-CAM causal activity model. Organism: Saccharomyces cerevisiae S288C.

Annotated activities:
- SLI1 has N-acetyltransferase activity [direct assay: PMID 15025559]
- SLI1 acts occurs in plasma membrane [direct assay: PMID 15025559]
- SLI1 acts occurs in nuclear envelope [direct assay: PMID 15025559]
- SLI1 acts in response to xenobiotic stimulus [direct assay: PMID 15025559]